Role of neurofibromin (NF-1) in the regulation of intracellular Ras signaling within DRG neurons
Mind the GAP: A Role for Neurofibromin in Restricting Axonal Plasticity. Andrew D. Gaudet, et al. J Neurosci. 2007 May 23;27(21):5533-5534. PMC6672754, Figure 1

Role of neurofibromin (NF-1) in the regulation of intracellular Ras signaling within DRG neurons. a, When activated, the guanosine-nucleotide exchange factor Son-of-Sevenless (SOS) displaces GDP from inactive Ras. This allows GTP, which is abundant in the cytosol, to bind Ras passively. GTP-bound Ras can then activate downstream effectors such as Raf-1. The GAP neurofibromin promotes Ras to convert GTP to GDP and thereby prevents downstream signaling (). b, Although Ras activates various pathways, its involvement in the MAP kinase pathway has been studied most intensively. This pathway involves the dimerization of receptor tyrosine kinases (e.g., Trk receptors) that then activate SOS. After Ras activation, a phosphorylation cascade ensues, with subsequent activation of Raf-1, MEK, and Erk-1 and Erk-2, which ultimately results in the transcription of genes encoding Ets family transcription factors (). showed that neurofibromin negatively regulates activation of the MEK–Erk pathway, which may underlie its plasticity-limiting influence on spared sensory projections to the deafferented spinal cord.
